Fcgr4: innate immunity interactions
Curated in InnateDB. Organism: Mus musculus.

- Fcgr4 interacts with Cebpd (physical association; Fcgr4 dna). chromatin immunoprecipitation array, macrophage, bone marrow, PMID 19270711